Platelet activation
Signed signalling graph, receptors to effectors. Organism: Homo sapiens.
Genes (120): ACTB, ACTG1, ADCY1, ADCY2, ADCY3, ADCY4, ADCY5, ADCY6, ADCY7, ADCY8, ADCY9, AKT1, AKT2, AKT3, APBB1IP, ARHGAP35, ARHGEF1, ARHGEF12, BTK, COL1A1, COL1A2, COL3A1, F2R, F2RL3, FCER1G, FCGR2A, FERMT3, FGA, FGB, FGG, FYN, GNA13, GNAI1, GNAI2, GNAI3, GNAQ, GNAS, GP1BA, GP1BB, GP5, GP6, GP9, GUCY1A1, GUCY1A2, GUCY1B1, ITGA2, ITGA2B, ITGB1, ITGB3, ITPR1, ITPR2, ITPR3, JMJD7-PLA2G4B, LCP2, LYN, MAPK1, MAPK11, MAPK12, MAPK13, MAPK14, MAPK3, MYL12A, MYL12B, MYLK, MYLK2, MYLK3, MYLK4, NOS3, ORAI1, P2RX1, P2RY1, P2RY12, PIK3CA, PIK3CB, PIK3CD, PIK3CG, PIK3R1, PIK3R2, PIK3R3, PIK3R5, PLA2G4A, PLA2G4B, PLA2G4C, PLA2G4D, PLA2G4E, PLA2G4F, PLCB1, PLCB2, PLCB3, PLCB4, PLCG2, PPP1CA, PPP1CB, PPP1CC, PPP1R12A, PRKACA, PRKACB, PRKACG, PRKCI, PRKCZ, PRKG1, PRKG2, PTGIR, PTGS1, RAP1A, RAP1B, RASGRP1, RASGRP2, RHOA, ROCK1, ROCK2, SRC, STIM1, SYK, TBXA2R, TBXAS1, TLN1, TLN2, VASP, VWF

ADP activates (+) P2RY1; P2RY12; P2RX1
P2RY12 activates (+) GNAI1
GNAI1 (any of GNAI1, GNAI2, GNAI3) activates (+) PIK3R5
GNAI1 (any of GNAI1, GNAI2, GNAI3) inhibits (-) ADCY1
PIK3R5 (any of PIK3R5, PIK3CA, PIK3CB, PIK3CD, PIK3CG, PIK3R1, PIK3R2, PIK3R3) activates (+) 1-phosphatidyl-1D-myo-inositol 3,4,5-trisphosphate
1-phosphatidyl-1D-myo-inositol 3,4,5-trisphosphate activates (+) RASGRP1; AKT3
P2RY1 activates (+) GNAQ
COL1A1 (any of COL1A1, COL1A2, COL3A1) activates (+) GP6 LYN; GP6 FYN; ITGA2
ITGA2 (any of ITGA2, ITGB1) activates (+) PIK3R5
GP6 FYN activates (+) FCER1G SYK
GP6 LYN activates (+) FCER1G SYK
FCER1G SYK activates (+) PIK3R5
Thrombin activates (+) F2R
F2R (any of F2R, F2RL3) activates (+) GNAQ; GNA13
thromboxane A2 activates (+) TBXA2R
TBXA2R activates (+) GNAQ; GNA13
GNA13 activates (+) ARHGEF12
ARHGEF12 (any of ARHGEF12, ARHGEF1) activates (+) RHOA
RHOA activates (+) ROCK1
ROCK1 (any of ROCK1, ROCK2) activates (+) PPP1R12A
PPP1R12A (any of PPP1R12A, PPP1CA, PPP1CB, PPP1CC) activates (+) MYL12B
GNAQ activates (+) PLCB1
PLCB1 (any of PLCB1, PLCB2, PLCB3, PLCB4) activates (+) 1D-myo-inositol 1,4,5-trisphosphate; diglyceride
prostaglandin I2 activates (+) PTGIR
PTGIR activates (+) GNAS
GNAS activates (+) ADCY1
ADCY1 (any of ADCY1, ADCY2, ADCY3, ADCY5, ADCY6, ADCY7, ADCY8, ADCY9, ADCY4) activates (+) 3',5'-cyclic AMP
3',5'-cyclic AMP activates (+) PRKACA
3',5'-cyclic AMP inhibits (-) ITPR1
PRKACA (any of PRKACA, PRKACB, PRKACG) activates (+) VASP
VASP activates (+) ACTB
ACTB (any of ACTB, ACTG1) activates (+) ITGA2B FGA
STIM1 activates (+) ORAI1
ORAI1 activates (+) Calcium channel
VWF activates (+) LYN GP5 GP1BA GP1BB GP9
LYN GP5 GP1BA GP1BB GP9 activates (+) PIK3R5
PIK3R5 (any of PIK3R5, PIK3CA, PIK3CB, PIK3CD, PIK3CG, PIK3R1, PIK3R2, PIK3R3) activates (+) PLCG2 LCP2 BTK; AKT3
AKT3 (any of AKT3, AKT1, AKT2) activates (+) NOS3
NOS3 activates (+) nitric oxide
nitric oxide activates (+) GUCY1A2
GUCY1A2 (any of GUCY1A2, GUCY1A1, GUCY1B1) activates (+) 3',5'-cyclic GMP
3',5'-cyclic GMP activates (+) PRKG1
PRKG1 (any of PRKG1, PRKG2) activates (+) MAPK14
MAPK14 (any of MAPK14, MAPK11, MAPK13, MAPK12) activates (+) MAPK1
MAPK1 (any of MAPK1, MAPK3) activates (+) PLA2G4B
FERMT3 activates (+) ITGA2B FGA
ATP activates (+) P2RX1
P2RX1 activates (+) calcium atom
calcium atom activates (+) RASGRP1; MYLK4
MYLK4 (any of MYLK4, MYLK, MYLK2, MYLK3) activates (+) MYL12B
PLCG2 LCP2 BTK activates (+) 1D-myo-inositol 1,4,5-trisphosphate; diglyceride
diglyceride activates (+) RASGRP1; PRKCI
PRKCI (any of PRKCI, PRKCZ) activates (+) RAP1A
RASGRP1 (any of RASGRP1, RASGRP2) activates (+) RAP1A; PLA2G4B
PLA2G4B (any of PLA2G4B, PLA2G4E, PLA2G4F, PLA2G4D, PLA2G4A, PLA2G4C, JMJD7-PLA2G4B) activates (+) arachidonic acid
arachidonic acid activates (+) PTGS1
PTGS1 activates (+) prostaglandin H2; prostaglandin G2
prostaglandin G2 activates (+) TBXAS1
prostaglandin H2 activates (+) TBXAS1
TBXAS1 activates (+) thromboxane A2
RAP1A (any of RAP1A, RAP1B) activates (+) APBB1IP
APBB1IP activates (+) TLN1
TLN1 (any of TLN1, TLN2) activates (+) ITGA2B FGA
ITGA2B FGA (any of ITGA2B, ITGB3, FGA, FGB, FGG) activates (+) GNA13
GNA13 activates (+) SRC
SRC activates (+) FCGR2A; ARHGAP35
ARHGAP35 inhibits (-) RHOA
RHOA activates (+) Cell division
FCGR2A activates (+) SYK
SYK activates (+) PLCG2 LCP2 BTK
1D-myo-inositol 1,4,5-trisphosphate activates (+) ITPR1
ITPR1 (any of ITPR1, ITPR2, ITPR3) activates (+) Calcium channel